MNXR184305: reaction in the MetaNetX namespace

Reaction: S-adenosyl-L-homocysteine + Pectin = S-adenosyl-L-methionine + 1-4-alpha-D-galacturonosyl
Not balanced or not checked.

The same reaction in each source database:
- ModelSEED rxn41899: S-Adenosyl-L-methionine + 1-4-alpha-D-galacturonosyl = S-Adenosyl-homocysteine + H+ + Pectin
